3-hydroxyisopentadecanoyl-CoA (cpd40302) in ModelSEED biochemistry

formula C36H60N7O18P3S, charge -4; SMILES CC(C)CCCCCCCCCC(O)CC(=O)SCCNC(=O)CCNC(=O)[C@H](O)C(C)(C)COP(=O)([O-])OP(=O)([O-])OC[C@H]1O[C@@H](n2cnc3c(N)ncnc32)[C@H](O)[C@@H]1OP(=O)([O-])[O-]; InChIKey LWXQJJYOZWNPDR-ZJHONPRDSA-J

Synonyms: 3'-phosphonatoadenosine 5'-{3-[(3R)-3-hydroxy-4-{[3-({2-[(3-hydroxy-13-methyltetradecanoyl)sulfanyl]ethyl}amino)-3-oxopropyl]amino}-2,2-dimethyl-4-oxobutyl] diphosphate}; 3-hydroxy-13-methylmyristoyl-CoA(4-); 3-hydroxy-13-methylmyristoyl-coenzyme A(4-); 3-hydroxy-13-methyltetradecanoyl-CoA(4-); 3-hydroxy-13-methyltetradecanoyl-coenzyme A(4-); 3-hydroxyisopentadecanoyl-coenzyme A(4-)

ChEBI 71435

Consumed in:
- NADP + 3-hydroxyisopentadecanoyl-CoA <=> NADPH + H+ + 3-oxoisopentadecanoyl-CoA (rxn50373)
- 3-hydroxyisopentadecanoyl-CoA <=> H2O + (2E)-13-methyltetradecenoyl-CoA (rxn50378)